# MAPT-PRKN complex

Organism: Homo sapiens
Source: CORUM
Cell line: SH-SY5Y neuroblastoma cells, HEK293 cells
Purification: coimmunoprecipitation; western blot; flag tag
Reference: PMID 18248624

Tau/MAPT interacts with PRKN but is not a substrate of parkin-mediated ubiquitination (PMID: 18248624).

Subunits (2):
- MAPT (microtubule associated protein tau): Microtubule-associated protein tau
- PRKN (parkin RBR E3 ubiquitin protein ligase): E3 ubiquitin-protein ligase parkin

Synonyms: PRKN-TAU complex
Functions: ubiquitin protein ligase binding; tau protein binding
Drugs: Flortaucipir F 18 is the only approved PET tracer compound for the visualisation of tau aggregation (PMID: 37330290). It binds to paired helical filaments of tau in aging and Alzheimer's disease (PMID: 30704514).
